Flavonoid biosynthesis (SABIO-RK pathway)
Class: Biosynthesis of Other Secondary Metabolites

1. S-Adenosyl-L-methionine + Caffeoyl-CoA <-> S-Adenosyl-L-homocysteine + Feruloyl-CoA
   tricin synthase (EC 2.1.1.175): Oryza sativa ROMT-17 (Q7F8T6), ROMT-15 (Q9XGP7)
   caffeoyl-CoA O-methyltransferase (EC 2.1.1.104): Triticum aestivum OMT2 (Q38J50)
2. S-Adenosyl-L-methionine + Genistein <-> S-Adenosyl-L-homocysteine + Biochanin A
3. S-Adenosyl-L-methionine + Luteolin <-> S-Adenosyl-L-homocysteine + 5,7,4'-Trihydroxy-3'-methoxyflavone
   tricin synthase (EC 2.1.1.175): Oryza sativa ROMT-17 (Q7F8T6), ROMT-15 (Q9XGP7)
4. S-Adenosyl-L-methionine + Kaempferol <-> S-Adenosyl-L-homocysteine + 3-Methoxyapigenin
   quercetin 3-O-methyltransferase (EC 2.1.1.76): Serratula tinctoria
5. S-Adenosyl-L-methionine + Quercetin <-> S-Adenosyl-L-homocysteine + 3',4',5,7-Tetrahydroxy-3-methoxyflavone
   quercetin 3-O-methyltransferase (EC 2.1.1.76): Serratula tinctoria
6. S-Adenosyl-L-methionine + Apigenin <-> S-Adenosyl-L-homocysteine + Acacetin
   kaempferol 4'-O-methyltransferase (EC 2.1.1.155): Dianthus caryophyllus
7. S-Adenosyl-L-methionine + Daidzein <-> S-Adenosyl-L-homocysteine + Formononetin
8. Caffeoyl-CoA + Quinate <-> Coenzyme A + Chlorogenate
   shikimate O-hydroxycinnamoyltransferase (EC 2.3.1.133): Nicotiana tabacum HST (Q8GSM7)
9. 4-Coumaroyl-CoA + Shikimate <-> Coenzyme A + 4-Coumaroylshikimate
   shikimate O-hydroxycinnamoyltransferase (EC 2.3.1.133): Nicotiana tabacum HST (Q8GSM7)
10. 3 Malonyl-CoA + 4-Coumaroyl-CoA <-> 4 Coenzyme A + 3 CO2 + Naringenin chalcone
   naringenin-chalcone synthase (EC 2.3.1.74): Avena sativa; Humulus lupulus CHIL2 (A0A2U7XUE3), chs_H1 (Q9FEY5); Medicago sativa CHS2 (P30074); Sorbus aucuparia CHS (Q27Z06)
   inhibitors (-): Apigenin; N-Methylanthraniloyl-CoA; Naringenin
11. H+ + NADPH + 3 Malonyl-CoA + 4-Coumaroyl-CoA <-> H2O + NADP+ + 4 Coenzyme A + 3 CO2 + Isoliquiritigenin
12. 4-Coumaroyl-CoA <-> Isoliquiritigenin
13. 2 H+ + 2 NADPH + 2 O2 + Naringenin <-> 2 H2O + 2 NADP+ + Pentahydroxyflavanone
14. Naringenin <-> Naringenin chalcone
   chalcone isomerase (EC 5.5.1.6): Medicago sativa CHI1 (P28012)
   enzyme (EC ): Medicago sativa
15. UDPglucose + Naringenin <-> UDP + Naringenin 7-O-beta-D-glucoside
16. UDP-D-glucose + Naringenin <-> UDP + Naringenin 7-O-beta-D-glucoside
17. H+ + NADPH + O2 + Naringenin <-> H2O + NADP+ + Eriodictyol
   geraniol 8-hydroxylase (EC 1.14.14.83): Catharanthus roseus CYP76B6 (Q8VWZ7)
18. O2 + 2-Oxoglutarate + Naringenin <-> CO2 + Succinate + Dihydrokaempferol
19. O2 + 2-Oxoglutarate + Naringenin <-> H2O + CO2 + Succinate + Apigenin
20. O2 + 2-Oxoglutarate + Naringenin <-> H2O + CO2 + Succinate + Dihydrokaempferol
21. Naringenin <-> Daidzein
22. Naringenin <-> Genistein
23. H+ + NADPH + Naringenin <-> NADP+ + Apiforol
24. UDPglucose + Apigenin <-> UDP + 7-O-beta-D-Glucosyl-5,7,4'-trihydroxyflavone
25. UDPglucose + Cyanidin <-> UDP + Cyanidin 3-O-glucoside
26. UDPglucose + Kaempferol <-> UDP + Kaempferol 3-O-glucoside
27. UDPglucose + Pelargonidin <-> UDP + Pelargonidin 3-O-glucoside
28. UDPglucose + Luteolin <-> UDP + Luteolin 7-O-beta-D-glucoside
29. UDPglucose + Quercetin <-> UDP + Quercetin 3-O-glucoside
30. UDPglucose + Delphinidin <-> UDP + Delphinidin 3-O-glucoside
31. Malonyl-CoA + 7-O-(beta-D-Apiofuranosyl-1,2-beta-D-glucosyl)-5,7,4'-trihydroxyflavone <-> Coenzyme A + Malonylapiin
32. 3 Malonyl-CoA + Cinnamoyl-CoA <-> 4 Coenzyme A + 3 CO2 + 2',4',6'-Trihydroxychalcone
   naringenin-chalcone synthase (EC 2.3.1.74): Medicago sativa CHS2 (P30074); Scutellaria baicalensis
33. 2 H+ + 2 NADPH + Cyanidin <-> 2 NADP+ + (-)-Epicatechin
34. 2 H2O + CO2 + Succinate + Cyanidin <-> O2 + 2-Oxoglutarate + Leucocyanidin
35. 2 H2O + CO2 + Succinate + Delphinidin <-> O2 + 2-Oxoglutarate + Leucodelphinidin
36. 2 H+ + 2 NADPH + Delphinidin <-> 2 NADP+ + (-)-Epigallocatechin
37. H+ + NADPH + O2 + trans-5-O-(4-Coumaroyl)-D-quinate <-> H2O + NADP+ + trans-5-O-caffeoyl-D-quinate
   Acting on paired donors with incorporation of molecular oxygen (EC 1.14): Arabidopsis thaliana CYP98A3 (O22203)
38. O2 + 2-Oxoglutarate + cis-3,4-Leucopelargonidin <-> 2 H2O + CO2 + Succinate + Pelargonidin
39. NADP+ + cis-3,4-Leucopelargonidin <-> H+ + NADPH + Dihydrokaempferol
40. O2 + 2-Oxoglutarate + cis-3,4-Leucopelargonidin <-> H2O + CO2 + Succinate + Dihydrokaempferol
41. H+ + NADPH + cis-3,4-Leucopelargonidin <-> H2O + NADP+ + Afzelechin
42. H+ + NADPH + 2'-Hydroxyformononetin <-> NADP+ + Vestitone
43. UDP-L-rhamnose + Naringenin 7-O-beta-D-glucoside <-> UDP + Naringin
   flavanone 7-O-glucoside 2''-O-beta-L-rhamnosyltransferase (EC 2.4.1.236): Citrus maxima C12RT1 (Q8GVE3)
44. UDP-L-rhamnose + Quercetin 3-O-glucoside <-> UDP + Rutin
45. UDP-L-rhamnose + Hesperetin 7-O-beta-D-glucoside <-> UDP + Neohesperidin
   flavanone 7-O-glucoside 2''-O-beta-L-rhamnosyltransferase (EC 2.4.1.236): Citrus maxima C12RT1 (Q8GVE3)
46. Luteoforol <-> Luteolinidin
47. NADP+ + Luteoforol <-> H+ + NADPH + Eriodictyol
48. UDPapiose + 7-O-beta-D-Glucosyl-5,7,4'-trihydroxyflavone <-> UDP + 7-O-(beta-D-Apiofuranosyl-1,2-beta-D-glucosyl)-5,7,4'-trihydroxyflavone
49. H+ + NADPH + O2 + Biochanin A <-> H2O + NADP+ + 2'-Hydroxybiochanin A
   isoflavone 2'-hydroxylase (EC 1.14.14.90): Medicago truncatula CYP81E7 (Q6WNR0)
50. H+ + NADPH + O2 + 4-Coumaroylshikimate <-> H2O + NADP+ + 5-O-Caffeoylshikimic acid
   Acting on paired donors with incorporation of molecular oxygen (EC 1.14): Arabidopsis thaliana CYP98A3 (O22203)
51. Isoliquiritigenin <-> Liquiritigenin
   chalcone isomerase (EC 5.5.1.6): Medicago sativa CHI1 (P28012)
   enzyme (EC ): Medicago sativa
52. O2 + 2-Oxoglutarate + Pentahydroxyflavanone <-> H2O + CO2 + Succinate + Tricetin
53. O2 + 2-Oxoglutarate + Pentahydroxyflavanone <-> CO2 + Succinate + (+)-Dihydromyricetin
54. O2 + 2-Oxoglutarate + Pentahydroxyflavanone <-> H2O + CO2 + Succinate + (+)-Dihydromyricetin
55. O2 + 2-Oxoglutarate + Eriodictyol <-> H2O + CO2 + Succinate + Luteolin
56. H+ + NADPH + O2 + Eriodictyol <-> H2O + NADP+ + Pentahydroxyflavanone
57. O2 + 2-Oxoglutarate + Eriodictyol <-> CO2 + Succinate + Taxifolin
58. O2 + 2-Oxoglutarate + Eriodictyol <-> H2O + CO2 + Succinate + Taxifolin
59. O2 + 2-Oxoglutarate + Dihydrokaempferol <-> H2O + CO2 + Succinate + Kaempferol
60. H+ + NADPH + O2 + Dihydrokaempferol <-> H2O + NADP+ + Taxifolin
61. 2 H+ + 2 NADPH + 2 O2 + Dihydrokaempferol <-> 2 H2O + 2 NADP+ + (+)-Dihydromyricetin
62. H+ + NADPH + O2 + Apigenin <-> H2O + NADP+ + Luteolin
63. 2 H+ + 2 NADPH + 2 O2 + Apigenin <-> 2 H2O + 2 NADP+ + Tricetin
64. Apigenin <-> Vitexin
65. H+ + NADPH + O2 + Daidzein <-> H2O + NADP+ + 2'-Hydroxydaidzein
66. H+ + NADPH + O2 + Genistein <-> H2O + NADP+ + 2'-Hydroxygenistein
67. Apiforol <-> Apigeninidin
68. Cyanidin 3-O-glucoside <-> Peonidin 3-O-glucoside
69. Cyanidin 3-O-glucoside <-> Cyanin
70. Cyanidin 3-O-glucoside <-> Cyanidin 3-O-(6-O-p-coumaroyl)glucoside
71. Delphinidin 3-O-glucoside <-> Malvidin 3-O-glucoside
72. Delphinidin 3-O-glucoside <-> Petunidin 3-O-glucoside
73. O2 + 2-Oxoglutarate + Leucocyanidin <-> H2O + CO2 + Succinate + Taxifolin
74. NADP+ + Leucocyanidin <-> H+ + NADPH + Taxifolin
75. H+ + NADPH + Leucocyanidin <-> H2O + NADP+ + (+)-Catechin
76. O2 + 2-Oxoglutarate + Taxifolin <-> H2O + CO2 + Succinate + Quercetin
   flavonol synthase (EC 1.14.20.6): Arabidopsis thaliana FLS1 (Q96330)
   cofactors: Fe2+
77. O2 + 2-Oxoglutarate + (+)-Dihydromyricetin <-> H2O + CO2 + Succinate + Myricetin
78. NADP+ + Leucodelphinidin <-> H+ + NADPH + (+)-Dihydromyricetin
79. H+ + NADPH + Leucodelphinidin <-> H2O + NADP+ + (+)-Gallocatechin
80. 2 H+ + 2 NADPH + Pelargonidin <-> 2 NADP+ + (-)-Epiafzelechin
81. Vestitone <-> Medicarpin
82. H+ + NADPH + 2'-Hydroxybiochanin A <-> NADP+ + Ferreirin
83. Liquiritigenin <-> Genistein
84. Liquiritigenin <-> Daidzein
85. H+ + NADPH + O2 + Taxifolin <-> H2O + NADP+ + (+)-Dihydromyricetin
86. 2 H+ + 2 NADPH + 2 O2 + Kaempferol <-> 2 H2O + 2 NADP+ + Myricetin
87. H+ + NADPH + O2 + Kaempferol <-> H2O + NADP+ + Quercetin
88. Cyanin <-> Cyanidin 3-O-(6-O-p-coumaroyl)glucoside-5-O-glucoside
89. Cyanidin 3-O-(6-O-p-coumaroyl)glucoside <-> Cyanidin 3-O-(6-O-p-coumaroyl)glucoside-5-O-glucoside
90. Ferreirin <-> Medicarpin